EC 1.13.11.1: catechol 1,2-dioxygenase (BRENDA) (part 7 of 7)

Organism:
- catA gene; Acinetobacter calcoaceticus [Neidle 1986]

References:
[Neidle 1986] Neidle, E.L.; Ornston, L.N. Cloning and expression of Acinetobacter calcoaceticus catechol 1,2-dioxygenase structural gene catA in Escherichia coli (1986), J. Bacteriol., 168, 815-820.